Relations between molecules in a Homo sapiens pathway from HumanCyc.
These relations were computed from reaction records, so a cited paper may support only one of the underlying steps.

ELOVL2 catalyses a step that precedes the step catalysed by HSD17B12 [PMID 12371743, 12482854].
ELOVL5 catalyses a step that precedes the step catalysed by HSD17B12 [PMID 10970790, 12482854].
ELOVL7 catalyses a step that precedes the step catalysed by HSD17B12 [PMID 8075637, 12482854, 19505953, 20937905, 21959040].
arachidonoyl-CoA(4-) is consumed under control of ELOVL2, ELOVL5 [PMID 10970790, 12371743, 14636670, 20038752, 20937905]; ELOVL7 [PMID 21959040].
malonyl-CoA(5-) is consumed under control of ELOVL2 [PMID 1834642, 5411545, 8609415, 8832760, 9704073, 9732298 and 11 more]; ELOVL5 [PMID 8609415, 8832760, 9732298, 10899997, 10970790, 12323085 and 8 more]; ELOVL7 [PMID 19505953, 19826053, 20937905, 21959040].
(7Z,10Z,13Z,16Z)-3-oxodocosatetraenoyl-CoA(4-) is consumed under control of HSD17B12 [PMID 12482854].
(7Z,10Z,13Z,16Z)-docosatetraenoyl-CoA(4-) is consumed under control of FADS2 [PMID 26065859].
arachidonoyl-CoA(4-) is used to produce coenzyme A(4-) [PMID 1735445, 1988962, 2355017, 2760547, 6361812, 7822296 and 20 more]; (7Z,10Z,13Z,16Z)-3-oxodocosatetraenoyl-CoA(4-).
malonyl-CoA(5-) is used to produce coenzyme A(4-) [PMID 1735445, 1834642, 1988962, 2355017, 2669958, 5411545 and 31 more]; (7Z,10Z,13Z,16Z)-3-oxodocosatetraenoyl-CoA(4-).
(7Z,10Z,13Z,16Z)-3-oxodocosatetraenoyl-CoA(4-) is used to produce (3R,7Z,10Z,13Z,16Z)-3-hydroxydocosatetraenoyl-CoA(4-).
(7Z,10Z,13Z,16Z)-docosatetraenoyl-CoA(4-) is used to produce (4Z,7Z,10Z,13Z,16Z)-docosapentaenoyl-CoA(4-).
(3R,7Z,10Z,13Z,16Z)-3-hydroxydocosatetraenoyl-CoA(4-) is used to produce (2E,7Z,10Z,13Z,16Z)-docosapentaenoyl-CoA(4-).
(2E,7Z,10Z,13Z,16Z)-docosapentaenoyl-CoA(4-) is used to produce (7Z,10Z,13Z,16Z)-docosatetraenoyl-CoA(4-).
ELOVL2 controls production of coenzyme A(4-) [PMID 1834642, 5411545, 8609415, 8832760, 9704073, 9732298 and 11 more]; (7Z,10Z,13Z,16Z)-3-oxodocosatetraenoyl-CoA(4-) [PMID 12371743].
ELOVL5 controls production of coenzyme A(4-) [PMID 8609415, 8832760, 9732298, 10899997, 10970790, 12323085 and 8 more]; (7Z,10Z,13Z,16Z)-3-oxodocosatetraenoyl-CoA(4-) [PMID 10970790].
ELOVL7 controls production of coenzyme A(4-) [PMID 19505953, 19826053, 20937905, 21959040]; (7Z,10Z,13Z,16Z)-3-oxodocosatetraenoyl-CoA(4-) [PMID 21959040].
FADS2 controls production of (4Z,7Z,10Z,13Z,16Z)-docosapentaenoyl-CoA(4-) [PMID 26065859].
HSD17B12 controls production of (3R,7Z,10Z,13Z,16Z)-3-hydroxydocosatetraenoyl-CoA(4-) [PMID 12482854].
arachidonoyl-CoA(4-) reacts with malonyl-CoA(5-) [PMID 10970790, 11138005, 12371743, 14636670, 15189125, 20038752 and 1 more].

Genes (5): ELOVL2, ELOVL5, ELOVL7, FADS2, HSD17B12
Small molecules (8): (2E,7Z,10Z,13Z,16Z)-docosapentaenoyl-CoA(4-); (3R,7Z,10Z,13Z,16Z)-3-hydroxydocosatetraenoyl-CoA(4-); (4Z,7Z,10Z,13Z,16Z)-docosapentaenoyl-CoA(4-); (7Z,10Z,13Z,16Z)-3-oxodocosatetraenoyl-CoA(4-); (7Z,10Z,13Z,16Z)-docosatetraenoyl-CoA(4-); arachidonoyl-CoA(4-); coenzyme A(4-); malonyl-CoA(5-)

Pathway: (4Z,7Z,10Z,13Z,16Z)-docosa-4,7,10,13,16-pentaenoate biosynthesis II (4-desaturase)